Apoptosis and the FLIP and NF-kappa B proteins as pharmacodynamic criteria for biosimilar TNF-alpha antagonists
Apoptosis and the FLIP and NF-kappa B proteins as pharmacodynamic criteria for biosimilar TNF-alpha antagonists. Paulo César Martins Urbano, et al. Biologics. 2014;8:211-220. PMC4124053, F2

Reverse signaling in the pharmacodynamics of TNF-α antagonists promotes apoptosis.Notes: The TNF-α antagonists may interact with the transmembranal receptor TNFR2, promoting a reverse signal which blocks the NF-κB pathway, resulting in the blockage of FLIP. In this way caspase 8 is activated to unlock the caspase 3 cascade which initiates apoptosis. Furthermore, there is the pro-apoptotic signal from the mitochondrial pathway, where the reverse signal activates the p53 protein; this protein recruits proapoptotic proteins such as bcl-2 which interact with cytochrome C, which in turn form the apoptosome, resulting in the activation of caspase 3. The Smac-DIABLO protein blocks the anti-apoptotic protein IAP, allowing the activation of caspase 3, causing apoptosis. Reprinted with permission from The Journal of Rheumatology. MAKRYGIANNAKIS, D. et al J Rheumatol. 2012;39(4).

Candidate Homo sapiens genes, from OCR of the figure and alias matching: TNF, BAX, DIABLO
Candidate Mus musculus genes, from OCR of the figure and alias matching: Tnf, Bax, Diablo
